RHEA:20141: alliin lyase

Enzyme classification: EC 4.4.1.4, alliin lyase
Equation: an S-alkyl-L-cysteine S-oxide = an S-alkyl sulfenate + 2-aminoprop-2-enoate
Left side:
- an S-alkyl-L-cysteine S-oxide [S-alkyl-L-cysteine S-oxide zwitterion]: CHEBI:142409; formula C3H6NO3SR, charge 0; SMILES *S(=O)C[C@H]([NH3+])C(=O)[O-]
Right side:
- an S-alkyl sulfenate [S-alkylsulfenic acid]: CHEBI:22326; formula HOSR, charge 0; SMILES *SO
- 2-aminoprop-2-enoate [2-ammonioprop-2-enoate]: CHEBI:76565; formula C3H5NO2, charge 0; SMILES C=C([NH3+])C(=O)[O-]
Reaction SMILES (left to right): *S(=O)C[C@H]([NH3+])C(=O)[O-]>>*SO.C=C([NH3+])C(=O)[O-]
Status: approved, chemically balanced.
Gene Ontology function: GO:0047654 alliin lyase activity
Cross-references: MetaCyc ALLIIN-LYASE-RXN; KEGG R03901
General form of 2 reaction(s):
- alliin = allylsulfenate + 2-aminoprop-2-enoate (RHEA:54688)
- S-1-propenyl-L-cysteine sulfoxide = (E)-prop-1-en-1-SO-peroxol + 2-aminoprop-2-enoate (RHEA:69348)

Enzymes curated in Swiss-Prot (4 proteins, 3 organisms):
- Allium sativum (Garlic): Alliin lyase 1 (Q01594; experimental; PMID:12136147); Alliin lyase 2 (Q41233; experimental; PMID:7979352)
- Allium cepa (Onion): Alliin lyase (P31757)
- Allium cepa var. aggregatum (Shallot) (Allium ascalonicum): Alliin lyase (P31756)

Literature: PMID:17174334, PMID:12051663
